6 reactions in ModelSEED biochemistry, ordered through shared intermediates.

1. rxn19176 | arachidonate 5-lipoxygenase | O2 + Arachidonate => (6E,8Z,11Z,14Z)-(5s)-5-hydroperoxycosa-6,8,11,14-tetraenoate
2. rxn25054 | (6E,8Z,11Z,14Z)-(5S)-5-hydroperoxyicosa-6,8,11,14-tetraenoate dehydratase | (6E,8Z,11Z,14Z)-(5s)-5-hydroperoxycosa-6,8,11,14-tetraenoate => H2O + LTA4
3. rxn02192 | (7E,9E,11Z,14Z)-(5S,6S)-5,6-Epoxyicosa-7,9,11,14-tetraenoate hydrolase | H2O + LTA4 <=> Leukotriene B4 | EC 3.3.2.6; dG'0 3.8 +/- 0.7 kcal/mol (eQuilibrator)
4. rxn02194 | (7E,9E,11Z,14Z)-(5S,6S)-5,6-Epoxyicosa-7,9,11,14-tetraenoate:glutathione leukotriene-transferase (epoxide-ring-opening) | GSH + LTA4 <=> Leukotriene C4 | EC 4.4.1.20
5. rxn26969 | leukotriene-C4 gamma-glutamyl transferase | Leukotriene C4 + Amino-Acids-20 <=> LTD4 + 5-L-GLUTAMYL-L-AMINO-ACID | EC 2.3.2.2
6. rxn03427 | R05055 | H2O + LTD4 <=> Glycine + LTE4 | EC 2.3.2.-, 3.4.13.19; dG'0 -2.3 +/- 0.6 kcal/mol (eQuilibrator)

These steps belong to the MetaCyc pathway leukotriene biosynthesis.
Classes: Hormone Biosynthesis